# NPS signalling
Organism: Homo sapiens
Source: CellChatDB v2

Ligand -> receptor pairs (+ joins subunits):
1. NPS -> NPSR1 (secreted signaling; PMID 19732772)

Ligand-side genes: NPS (Neuropeptide S)
Receptor genes: NPSR1 (Neuropeptide S receptor)